MNXR145157: tetrahydromethanopterin synthesis reaction 9

Reaction: oxidized coenzyme F420-2 + 7,8-dihydropterin-6-ylmethyl-1-(4-aminophenyl)-1-deoxy-D-ribitol 5'-phosphate = Coenzyme ferredoxin 420-2 (reduced) + 7,8-dihydropterin-6-ylmethyl-4-(B-D-ribofuranosyl) aminobenzene 5'-phosphate
Not balanced or not checked.
Compounds:
- oxidized coenzyme F420-2 (MNXM1364226; chebi:57922), C29H31N5O18P, charge -5, SMILES C[C@H](OP(=O)([O-])OC[C@@H](O)[C@@H](O)[C@@H](O)CN1C2=CC(O)=CC=C2C=C2C(=O)[N-]C(=O)N=C21)C(=O)N[C@@H](CCC(=O)N[C@@H](CCC(=O)[O-])C(=O)[O-])C(=O)[O-]
- 7,8-dihydropterin-6-ylmethyl-1-(4-aminophenyl)-1-deoxy-D-ribitol 5'-phosphate (MNXM6964; biggM:dhadrp)
- Coenzyme ferredoxin 420-2 (reduced) (MNXM89983; biggM:f420_2h2)
- 7,8-dihydropterin-6-ylmethyl-4-(B-D-ribofuranosyl) aminobenzene 5'-phosphate (MNXM91113; biggM:dhrfap)

The same reaction in each source database:
- ModelSEED rxn10552 (tetrahydromethanopterin synthesis reaction 9; H4MPTS9): 7,8-dihydropterin-6-ylmethyl-4-(B-D-ribofuranosyl) aminobenzene 5'-phosphate + coenzyme ferredoxin 420-2 (reduced) = 7,8-dihydropterin-6-ylmethyl-1-(4-aminophenyl)-1-deoxy-D-ribitol 5'-phosphate + coenzyme ferredoxin 420-2 (oxidized)
